copper resistance protein B precursor (pcoB, PA2064); also called copB

Organism: Pseudomonas aeruginosa PAO1
Location: Outer Membrane
General function: response to stimulus, cellular copper ion homeostasis
Specific function: copper ion transmembrane transporter activity, copper ion binding

Gene Ontology
Component: cell outer membrane
Function: copper ion transmembrane transporter activity; copper ion binding
Process: response to stimulus; cellular copper ion homeostasis